# The Retromer-dependent Vacuolar Protein Sorting (R-VPS) Family (TC 9.A.63)

Transporter Classification Database family. Class 9: Incompletely Characterized Transport Systems; subclass 9.A: Recognized transporters of unknown biochemical mechanism. Superfamily: Retromer Superfamily. 5 transport systems.

9.A.63.1.1  The yeast retromer-dependent Vacuolar Protein Sorting (VPS) apparatus (Feyder et al. 2015). The sorting nexin (SNX) proteins, homologous to retromer-dependent VPS protein, Q92331, that normally function in endosomal membrane trafficking, are a major class of inclusion-associated host proteins in chlamydial infection (Paul et al. 2017). Some of the components of this system are homologous to those of the retromer complexes in animals (see 9.A.3; McNally and Cullen 2018). VPS1, a GTPase involved in membrane fusion/fission, of 704 aas, may be involved in Coenzyme Q uptake and trafficking (Guile et al. 2023). The dynamin-like GTPase Vps1 mediates Atg9 transport to the phagophore assembly site (Hu and Reggiori 2023). The yeast dynamin-like GTPase Vps1 mediates Atg9 transport to the phagophore assembly site in Saccharomyces cerevisiae (Hu and Reggiori 2023).
  Example: The retromer-dependent VPS complex of Saccharomyces cerevisiae Vps10, P32319, PEP1, VPT1, 1579 aas with two TMSs, one N-terminal, one C-terminal Vps1, P21576, dynamin-like GTPase of 704 aas Ypt7, P32939, VAM4 GTP binding protein/GTPase of 208 aas Retromer constituents: Vps35, P34110, VPT7, 944 aas Vps29, P38759, PEP11, VPT6, 282 aas Vps26, P40335, PEP8, VPT4, GRD6, 279 aas Vps5, Q92331, GRD2, PEP10, 675 aas Vps17, P32913, PEP21, 551 aas
  Substrates: protein polypeptide chain
  Proteins: PEP1 (P32319) - Vacuolar protein sorting/targeting protein VPS10 - Saccharomyces cerevisiae (strain ATCC 204508 / S288c) (Baker's yeast) - 2 TMS - Golgi apparatus / Single-pass type I membrane protein; VPS1 (P21576) - Vacuolar protein sorting-associated protein 1 - Saccharomyces cerevisiae (strain ATCC 204508 / S288c) (Baker's yeast); YPT7 (P32939) - Ypt/Rab-type GTPase YPT7 - Saccharomyces cerevisiae (strain ATCC 204508 / S288c) (Baker's yeast) - Vacuole; VPS35 (P34110) - Vacuolar protein sorting-associated protein 35 - Saccharomyces cerevisiae (strain ATCC 204508 / S288c) (Baker's yeast) - Membrane / Peripheral membrane protein; VPS29 (P38759) - Vacuolar protein sorting-associated protein 29 - Saccharomyces cerevisiae (strain ATCC 204508 / S288c) (Baker's yeast); PEP8 (P40335) - Carboxypeptidase Y-deficient protein 8 - Saccharomyces cerevisiae (strain ATCC 204508 / S288c) (Baker's yeast); VPS5 (Q92331) - Vacuolar protein sorting-associated protein 5 - Saccharomyces cerevisiae (strain ATCC 204508 / S288c) (Baker's yeast); VPS17 (P32913) - Vacuolar protein sorting-associated protein 17 - Saccharomyces cerevisiae (strain ATCC 204508 / S288c) (Baker's yeast) - Endomembrane system / Peripheral membrane protein / Cytoplasmic side
  Structures: 1KY2, 1KY3, 4PHF, 4PHG, 4PHH

9.A.63.1.2  Core of the retromer-mediated endocytic recycling complex, Vps35 (852 aas)-Vps26 (268 aas)-Vps29 (203 aas); mediates retrograde transport that is essential for parasite integrity and host infection (Sangaré et al. 2016). Signaling defect in vps26 mutants may be the result of impaired Notch signaling based on the misexpression of multiple proteins in the Notch signaling pathway in vps26 mutants (Starble and Pokrywka 2018).
  Example: Core structure of the retromer-mediated endocytic recycling complex of Toxoplasma gondii Vacuolar protein sorting-associated protein 35, Vps35 Vacuolar protein sorting-associated protein 26, Vps26 Vacuolar protein sorting-associated protein 29, Vps29
  Substrates: protein polypeptide chain
  Proteins: B6KFQ5 - Vacuolar protein sorting-associated protein 35 - Toxoplasma gondii (strain ATCC 50861 / VEG) - 2 TMS; B9PXB8 - Vacuolar protein sorting-associated protein 29 - Toxoplasma gondii (strain ATCC 50861 / VEG) - 1 TMS; V4Z8Z4 - Putative vacuolar protein sorting-associated protein 26 - Toxoplasma gondii (strain ATCC 50861 / VEG)

9.A.63.1.3  Sortlin, SORT1 of 831 aas and 2 TMSs, N- and C-terminal (Coutinho et al. 2012). Functions as a sorting receptor in the Golgi compartment and as a clearance receptor on the cell surface. Required for protein transport from the Golgi apparatus to the lysosomes by a pathway that is independent of the mannose-6-phosphate receptor (M6PR; LIMP2; TC# 9.B.39.1.8). Probably required in adipocytes for the formation of specialized storage vesicles containing the glucose transporter SLC2A4/GLUT4 (GLUT4 storage vesicles, or GSVs) (Bogan 2012). These vesicles provide a stable pool of SLC2A4 and confer increased responsiveness to insulin (Huang et al. 2013). May also mediate transport from the endoplasmic reticulum to the Golgi (Bogan 2012).
  Example: SORT1 of Homo sapiens
  Protein: SORT1 (Q99523) - Sortilin - Homo sapiens (Human) - 2 TMS - Membrane / Single-pass type I membrane protein
  Structures: 3F6K, 3G2U, 3G2V, 4MSL, 4N7E, 4PO7, 5MRH, 5MRI, 6EHO, 6X3L, 6X48, 6X4H

9.A.63.1.4  The VPS10 domain-containing receptor SorCS3 of 1222 aas and 2 TMSs, also called the sortilin-related VPS10 domain-containing receptor 3. It is a type-I receptor transmembrane protein and a member of the vacuolar protein sorting 10 receptor family. Proteins of this family are defined as having a vacuolar protein sorting 10 domain at the N-terminus. members of this family play important roles as sorting agents within the cells and transport a variety of intracellular proteins between the Golgi apparatus, endosome, lysosome, secretory granules, and plasma membrane (Alfadhel et al. 2018).
  Example: SorCS3 of Homo sapiens
  Protein: SORCS3 (Q9UPU3) - VPS10 domain-containing receptor SorCS3 - Homo sapiens (Human) - 2 TMS - Membrane / Single-pass type I membrane protein

9.A.63.1.5  VPS10 domain-containing neuropeptide receptor, SorCS1, of 1168 aas and 2 putative TMSs, near the N- and C-termini of the protein.
  Example: SorCS1 of Homo sapiens
  Protein: SORCS1 (Q8WY21) - VPS10 domain-containing receptor SorCS1 - Homo sapiens (Human) - 2 TMS - Membrane / Single-pass type I membrane protein